An enzyme

Name of this enzyme: Deleted entry
EC 3.4.99.16
Class: Hydrolases > Acting on peptide bonds (peptidases) > Endopeptidases of unknown catalytic mechanism (sub-subclass is currently empty)

Comment:
- Deleted entry: Penicillium notatum extracellular proteinase

History:
- EC 3.4.99.16 created 1972, deleted 1992
